Transport in Escherichia coli NA114
Subsystem of iECNA114_1301, a genome-scale metabolic model of Escherichia coli NA114. It holds 18 reactions and 17 genes.
The model file names no subsystems; reactions are grouped by the subsystem or pathway that their identifiers have in BiGG, VMH, KEGG or MetaCyc, so a group may be only a fragment of its pathway.

1. DsbA protein reoxidation reaction (aerobic)
   Periplasmic protein disulfide isomerase I (reduced) [periplasm] + Ubiquinone-8 [cytosol] -> Periplasmic protein disulfide isomerase I (oxidized) [periplasm] + Ubiquinol-8 [cytosol]
   Genes: dsbA [ECNA114_3958] and dsbB [ECNA114_1323]

2. DsbA protein reoxidation reaction (anaerobic)
   Periplasmic protein disulfide isomerase I (reduced) [periplasm] + Menaquinone 8 [cytosol] -> Periplasmic protein disulfide isomerase I (oxidized) [periplasm] + Menaquinol 8 [cytosol]
   Genes: dsbA [ECNA114_3958] and dsbB [ECNA114_1323]

3. Dodecanoate transport via proton symport
   Dodecanoate (n-C12:0) [periplasm] + H+ [periplasm] -> Dodecanoate (n-C12:0) [cytosol] + H+ [cytosol]
   Genes: yfdC [ECNA114_2438]

4. Myo-inositol transport
   H+ [periplasm] + Myo-Inositol [periplasm] -> H+ [cytosol] + Myo-Inositol [cytosol]

5. Inositol transport in via proton symport
   H+ [extracellular space] + Myo-Inositol [extracellular space] <-> H+ [cytosol] + Myo-Inositol [cytosol]

6. Octadecenoate transport via proton symport
   H+ [periplasm] + Octadecenoate (n-C18:1) [periplasm] -> H+ [cytosol] + Octadecenoate (n-C18:1) [cytosol]
   Genes: vacJ [ECNA114_2436]

7. Glycine betaine transport via proton symport (periplasm)
   Glycine betaine [periplasm] + H+ [periplasm] <-> Glycine betaine [cytosol] + H+ [cytosol]
   Genes: proP [ECNA114_4293]

8. Hexadecanoate transport via proton symport
   H+ [periplasm] + Hexadecanoate (n-C16:0) [periplasm] -> H+ [cytosol] + Hexadecanoate (n-C16:0) [cytosol]
   Genes: fadL [ECNA114_2435]

9. 4-hydroxy-L-threonine transport
   4-Hydroxy-L-threonine [extracellular space] <-> 4-Hydroxy-L-threonine [periplasm]
   Genes: phoE [ECNA114_0261] or ompN [ECNA114_1539] or ompC [ECNA114_2308]

10. 1-deoxy-d-xyluose transport
   1-deoxy-D-xylulose [extracellular space] <-> 1-deoxy-D-xylulose [periplasm]
   Genes: phoE [ECNA114_0261] or ompN [ECNA114_1539] or ompC [ECNA114_2308]

11. Chitobiose transport via PTS
   Chitobiose [periplasm] + Phosphoenolpyruvate [cytosol] -> Chitobiose-6-phosphate [cytosol] + Pyruvate [cytosol]
   Genes: celC [ECNA114_1781] and celA [ECNA114_1783] and celB [ECNA114_1782] and ptsH [ECNA114_2492] and ptsI [ECNA114_2493] Closed in the default model.

12. Agmatine/putrescine antiporter (periplasm)
   Agmatine [periplasm] + Putrescine [cytosol] <-> Agmatine [cytosol] + Putrescine [periplasm]
   Genes: pheP [ECNA114_0507]

13. Nicotinamide riboside transport
   N Ribosylnicotinamide [periplasm] -> N Ribosylnicotinamide [cytosol]
   Genes: pnuC [ECNA114_0681]

14. Octadecanoate transport via proton symport
   H+ [periplasm] + Octadecanoate (n-C18:0) [periplasm] -> H+ [cytosol] + Octadecanoate (n-C18:0) [cytosol]
   Genes: vacJ [ECNA114_2436]

15. L-gulonate transport
   L-gulonate [extracellular space] <-> L-gulonate [periplasm]
   Genes: phoE [ECNA114_0261] or ompN [ECNA114_1539] or ompC [ECNA114_2308]

16. Tricarballylate transport into periplasm
   Tricarballylate [extracellular space] -> Tricarballylate [periplasm]

17. Tetradecanoate transport via proton symport
   H+ [periplasm] + Tetradecanoate (n-C14:0) [periplasm] -> H+ [cytosol] + Tetradecanoate (n-C14:0) [cytosol]
   Genes: yfdC [ECNA114_2438]

18. L-leucine transport in via sodium symport
   L-Leucine [periplasm] + Sodium [periplasm] <-> L-Leucine [cytosol] + Sodium [cytosol]
   Genes: brnQ [ECNA114_0378]